One subsystem of Curated model of A. baumannii ATCC 19606 (BioModels MODEL2406250008), a genome-scale metabolic model of Acinetobacter baumannii ATCC 19606 = CIP 70.34 = JCM 6841: 2 reactions and 3 genes.

- L-Homoserine + ATP => ADP + O-Phospho-L-homoserine in the cytoplasm. ATP:L-homoserine O-phosphotransferase (EC 2.7.1.39), encoded by PROKKA_01400 or PROKKA_01819.
- O-Phospho-L-homoserine + H2O => L-Threonine + Orthophosphate in the cytoplasm. O-phospho-L-homoserine phosphate-lyase (adding water;L-threonine-forming) (EC 4.2.3.1), encoded by PROKKA_00886.

Genes: PROKKA_00886, PROKKA_01400, PROKKA_01819

Subsystem: Glycine, serine and threonine metabolism; rn01100 Metabolic pathways; rn01120 Microbial metabolism in diverse environments; rn01230 Biosynthesis of amino acids